Slc25a44 (MGI:MGI:2444391)
GO-CAM causal activity model. Organism: Mus musculus.

Other statements:
- Slc25a44 (located in mitochondrion) [high throughput direct assay: PMID 18614015]